PLCB2 (Homo sapiens): relations recorded in Comparative Toxicogenomics Database
Gene-to-gene relations here were derived automatically, often by joining two papers through a shared chemical. They need not mean that one gene acts on the other.

PLCB2 is affected by 17beta-estradiol [PMID 31614463]; CGP 52608 [PMID 28238834]; FR900359 [PMID 37730182]; N-methyl-4-phenylpyridinium [PMID 24810058]; aflatoxin B1 [PMID 30157460]; all-trans-retinoic acid [PMID 33167477]; benzo[a]pyrene [PMID 27901495]; bisphenol F [PMID 31601247]; cisplatin [PMID 27594783]; cytarabine [PMID 9295281]; dapsone [PMID 20164675]; doxorubicin [PMID 29803840]; edelfosine [PMID 9295281]; fonofos [PMID 22847954]; fulvestrant [PMID 31601247]; ozone [PMID 35430440]; paraquat [PMID 20164675]; parathion [PMID 22847954]; phorbol 13-acetate 12-myristate [PMID 9295281]; quercitrin [PMID 25193878]; sodium arsenite [PMID 34032870]; sunitinib [PMID 31533062]; terbufos [PMID 22847954]; testosterone [PMID 9435453, 33359661].
PLCB2 is in a complex with RORA.